MNXR153050: Arsenate reductase (thioredoxin)

Reaction: arsenate + Thioredoxin = thioredoxin disulfide + arsenous acid + H2O
Not balanced or not checked.
Compounds:
- arsenate (MNXM1137656; chebi:48597), HAsO4, charge -2, SMILES [H]O[As](=O)([O-])[O-]
- Thioredoxin (MNXM741334; keggC:C00342), C10H14N4O4S2*4, charge 0, SMILES [*]N[C@@H](CS)C(=O)N[C@@H]([*])C(=O)N[C@@H]([*])C(=O)N[C@@H](CS)C([*])=O
- thioredoxin disulfide (MNXM729076; chebi:18191), C6H8N2O2S2*4, charge 0, SMILES [*]N[C@@H](CSSC[C@H](N[*])C([*])=O)C([*])=O
- arsenous acid (MNXM739275; chebi:49900), H3AsO3, charge 0, SMILES [H]O[As](O[H])O[H]
- H2O (WATER; mnx:WATER), H2O, charge 0, SMILES [H]O[H]
EC numbers: 1.20.4; 1.20.4.1 (arsenate reductase (glutathione/glutaredoxin)); 1.20.4.4 (arsenate reductase (thioredoxin))

The same reaction in each source database:
- BiGG ASR2 (Arsenate reductase (thioredoxin)): Arsenite + H2O H2O + Oxidized thioredoxin = Arsenate + Reduced thioredoxin
